MNXR187292: glutathione gamma-glutamate hydrolase

Reaction: L-glutamate (MNXM741173) + S-methyl-L-cysteinylglycine (MNXM818996) = S-methyl glutathione (MNXM81311) + H2O (WATER)
Mass and charge balanced.
Compounds:
- L-glutamate (MNXM741173; chebi:29985), C5H8NO4, charge -1, SMILES [NH3+][C@@H](CCC(=O)[O-])C(=O)[O-]
- S-methyl-L-cysteinylglycine (MNXM818996; metacycM:CPD-21202), C6H12N2O3S, charge 0, SMILES CSC[C@H]([NH3+])C(=O)NCC(=O)[O-]
- S-methyl glutathione (MNXM81311; chebi:141467), C11H18N3O6S, charge -1, SMILES CSC[C@H](NC(=O)CC[C@H]([NH3+])C(=O)[O-])C(=O)NCC(=O)[O-]
- H2O (WATER; mnx:WATER), H2O, charge 0, SMILES [H]O[H]
EC numbers: 3.4.19.13 (glutathione gamma-glutamate hydrolase)

The same reaction in each source database:
- MetaCyc RXN-19608: S-methylglutathione + H2O => S-methyl-L-cysteinylglycine + L-glutamate
- ModelSEED rxn47149: H2O + S-Methyl GSH = L-Glutamate + S-methyl-L-cysteinylglycine
